Pathway figure: Conditionally bispecific intoxication of cells by engineered anthrax toxin targeted at two ECM proteases: uPA and MMP
Paper: Prodrug Applications for Targeted Cancer Therapy. Irene Giang, et al. AAPS J. 2014 Sep;16(5):899-913. PMC4147050, F5
Possible Homo sapiens genes, matched automatically to the figure's text: MMP16, MMP25, MMP28, MMP14, MMP21, MMP15, MMP24, MMP19, MMP27, MMP20, MMP10, MMP9, CNTN3, MMP7, MMP23B, ANTXR2, MMP3, MMP2, MMP17, MMP1, MMP13, MMP8, MMP12, ANTXR1, MMP11

Caption: Conditionally bispecific intoxication of cells by engineered anthrax toxin targeted at two ECM proteases: uPA and MMP. Shown is the implementation as reported by Phillips et al. (). (1) Anthrax protective antigen (PA) recognizes the two receptors ANTXR1 and ANTXR2. Wildtype PA undergoes proteolytic cleavage by furin to a 63-kDa truncated form (PA63) that self-associates in the receptor-bound state. Two variants of protective antigen (PA) were engineered to redirect wildtype PA’s specificity for furin to uPA (2) and MMP (3). (4) Oligomeric PA63 (pre-pore) binds lethal factor (LF) or engineered fusions of its N-terminal domain (LF N) with a cargo effector. (5) The complex is internalized into endosomes. (6) Acidification within the endosomes triggers a transition of the pre-pore to a pore that translocates LF or the LFN-based fusion into the cytosol. Wildtype LF leads to cell death by activating the mitogen-activated protein kinase kinase (MAP2K) pathway. An alternative cytotoxin is a LFN conjugate with Pseudomonas exotoxin A (FP59) that induces apoptosis through inhibition of protein synthesis ()
